Protein: Sstr3 (somatostatin receptor 3)
Species: Rattus norvegicus
Database: PhosphoSitePlus regulatory sites
Protein type: GPCR, family 1; Membrane protein, integral; Membrane protein, multi-pass; Receptor, GPCR
UniProt: P30936

Modified sites with a known effect (4):
- S341 phosphorylation: RRILLRPsRRVRSQE | function: receptor desensitization, altered; receptor internalization, altered | PMID 9295322
- S346 phosphorylation: RPSRRVRsQEPGSGP | function: receptor desensitization, altered; receptor internalization, altered | PMID 9295322
- S351 phosphorylation: VRSQEPGsGPPEKTE | function: receptor desensitization, altered; receptor internalization, altered | PMID 9295322
- T357 phosphorylation: GSGPPEKtEEEEDEE | function: receptor internalization, altered | PMID 9295322
